Pathway figure: Hunger-based control of olfactory circuits
Paper: Neural basis of hunger-driven behaviour in Drosophila. Suewei Lin, et al. Open Biol. 2019 Mar;9(3):180259. PMC6451361, F3
Text mining of the figure suggests these Drosophila melanogaster genes: InR, sNPF, Tk, sNPF-R, AstA, Mpi, dan

Caption: Hunger-based control of olfactory circuits. (a) Starvation inhibits the release of DILPs, reducing insulin signalling in both attraction and avoidance ORNs. The reduced insulin signalling leads to increased expression of sNPFR and DTKR in the attraction and avoidance ORNs, respectively. In the attraction ORNs, sNPFR receives sNPF secreted from the same ORNs, which in turn enhances their attraction to food odours. By contrast, in avoidance ORNs, DTKR receives TK from LNs in the antennal lobe and consequently repress the synaptic output of avoidance ORNs. (b) Five MBON pathways (blue) that innervate different zones of the KC axons promote odour-driven food-seeking behaviour. These MBON pathways are regulated by their corresponding dopaminergic neurons (DANs; green), and these DANs receive different combinations of hunger and satiety signals. The MP1-MVP2-M4/6 MBON pathway also mediates hunger control of learned food-seeking behaviour.
